The long pentraxin PTX3 acts as a soluble multifunctional protein
Pattern Recognition by Pentraxins. Alok Agrawal, et al. Adv Exp Med Biol. ;653:98-116. PMC3367411, F1

The long pentraxin PTX3 acts as a soluble multifunctional protein. The multifunctional properties of PTX3 involve interaction with a number of different ligands such as the complement component C1q, the growth factor FGF2, the extracellular matrix component TSG-6, late apoptotic cells and outer membrane proteins of Gram-negative bacteria. Interaction of PTX3 with its ligands is essential for the multifunctional properties exerted by this pentraxin in microbial recognition, discrimination between self and nonself, tissue remodelling, and tuning of the inflammatory response. Binding of PTX3 to plastic-immobilized C1q induces activation of the classical complement pathway and the angiogenic activity of FGF2 in vivo and in vitro is blocked by PTX3. In addition PTX3 is an integral component of the extracellular matrix and plays a crucial role in female fertility.

Possible Homo sapiens genes, matched automatically to the figure's text: TNFAIP6, FGF2, PTX3, C1QB, C1QA
